BTG Family Proteins and Cell Cycle Regulation
Source: PathBank, through Pathway Commons. Organism: Homo sapiens.
Pathway Commons derived these pairs by rule from the database's reactions. Any PMIDs belong to those reactions, and may not test the pair.

Binary relations derived from the pathway's reactions:
- Found in complexes with one another: BTG1, CHAF1A.
- Found in complexes with one another: BTG1, PRMT1.
- BTG1 interacts with BTG2.
- BTG2 interacts with CCND1, CHAF1A, FGF1, NGF, TP53; HOXB9 [PMID 10617598]; PRMT1 [PMID 8663146, 11856371, 16782888].
- CCND1 interacts with RB1 [PMID 8449399, 8490963, 8647086, 8662825, 8867812, 9003781 and 16 more].

Genes (10): BTG1, BTG2, CCND1, CHAF1A, FGF1, HOXB9, NGF, PRMT1, RB1, TP53